TBC1D3P2 (Homo sapiens): relations recorded in Comparative Toxicogenomics Database

TBC1D3P2 is affected by cadmium atom [PMID 24376830]; sodium arsenite [PMID 25879800].